Pathway figure: Proposed signaling pathway for the crustacean and insect member peptides of the CHH-superfamily
Paper: The Crustacean Hyperglycemic Hormone Superfamily: Progress Made in the Past Decade. Hsiang-Yin Chen, et al. Front Endocrinol (Lausanne). 2020;11:578958. PMC7560641, F5

Caption: A proposed signaling pathway for the crustacean and insect member peptides of the CHH-superfamily. A G protein-coupled receptor (GPCR) functions as the receptor for the peptide ligands. Ligand-receptor interaction leads to activation of the adenylyl cyclase (AC), via a coupling G protein (G), and of the membrane guanylyl cyclase (mGC), resulting respectively in the elevation of cAMP and cGMP levels. Activation of protein kinase A (PKA) by cAMP leads to the increase of intracellular Ca2+ levels, through phosphorylation of membrane calcium channel. Ca2+/Calmodulin (CaM) complex stimulates nitric oxide synthase (NOS), increasing NO production, which in turn activates NO-sensitive soluble GC (sGC) for higher levels of cGMP production. Downstream events activated by the combined actions of PKA and PKG ultimately lead to cellular responses. Cyclic nucleotides are degraded by phosphodiesterases (PDEs). This model is a composite derived from Chang and Mykles () and Nagai et al. ().
